DNA polymerase beta (gene POLB, UniProt P06746, HMDBP00950, locus 8p11.2)

Organism: Homo sapiens
EC: 2.7.7.7, 4.2.99.-, 4.2.99.18
Location: Nucleus
General function: Involved in DNA binding
Specific function: Repair polymerase that plays a key role in base-excision repair. Has 5'-deoxyribose-5-phosphate lyase (dRP lyase) activity that removes the 5' sugar phosphate and also acts as a DNA polymerase that adds one nucleotide to the 3' end of the arising single-nucleotide gap. Conducts 'gap-filling' DNA synthesis in a stepwise distributive fashion rather than in a processive fashion as for other DNA polymerases.
Domains: DNA_pol_lambd_f (PF10391)

Reactions:
Deoxynucleoside triphosphate + DNA(n) = Pyrophosphate + DNA(n + 1) (experimental data)

Pathways:
Base excision repair (map03410); Human T-cell leukemia virus 1 infection (map05166); Viral carcinogenesis (map05203)

Associated metabolites:
Magnesium; Pyrophosphate; dCTP; Thymidine 5'-triphosphate; dGTP; Deoxyadenosine triphosphate; Phosphate; Cytarabine (PMID 16866189, 15011952, 19372559)

Gene Ontology:
Biological process: response to ethanol; cell death; base-excision repair; DNA-dependent DNA replication; pyrimidine dimer repair
Cellular component: cytoplasm; nucleoplasm; spindle microtubule
Function: binding; catalytic activity; transferase activity; transferase activity, transferring phosphorus-containing groups; nucleic acid binding; dna binding; nucleotidyltransferase activity; dna polymerase activity; dna-directed dna polymerase activity
Molecular function: metal ion binding; lyase activity; DNA-directed DNA polymerase activity; damaged DNA binding; microtubule binding
Process: metabolic process; macromolecule metabolic process; cellular macromolecule metabolic process; dna metabolic process; dna replication; dna repair

References:
PMID 14702039, PMID 15489334, PMID 10648175, PMID 7705833, PMID 7914364, PMID 3182828, PMID 3284575, PMID 2423078, PMID 9572863, PMID 11805079, PMID 16600869, PMID 8841119, PMID 8841120, PMID 9287163, PMID 12517346